Left side:
- cis-4-hydroxy-D-proline [cis-4-hydroxy-D-proline zwitterion]: CHEBI:57690; formula C5H9NO3, charge 0; SMILES O=C([O-])[C@H]1C[C@@H](O)C[NH2+]1
- A [hydrogen acceptor]: CHEBI:13193; formula R, charge 0; SMILES *
Right side:
- 4-hydroxy-1-pyrroline-2-carboxylate: CHEBI:57745; formula C5H6NO3, charge -1; SMILES O=C([O-])C1=NCC(O)C1
- AH2 [hydrogen donor]: CHEBI:17499; formula H2R, charge 0; SMILES [H]*[H]
- H(+) [hydron]: CHEBI:15378; formula H, charge 1; SMILES [H+]
Reaction SMILES (left to right): O=C([O-])[C@H]1C[C@@H](O)C[NH2+]1.*>>O=C([O-])C1=NCC(O)C1.[H]*[H].[H+]
Status: approved, chemically balanced.

Literature: PMID:22833679

These participants make up RHEA:36559: cis-4-hydroxy-D-proline + A = 4-hydroxy-1-pyrroline-2-carboxylate + AH2 + H(+)
Cross-references: MetaCyc RXN-8003; KEGG R11428
